Zearalenone (part 2 of 2)
Mus musculus, Comparative Toxicogenomics Database, MeSH D015025

- CGA protein promotes the reaction [Zearalenone results in increased ATP biosynthetic process], in Leydig Cells, Cell Line, Tumor (PMID 25058043)
- Zearalenone results in increased ATP biosynthetic process, in Leydig Cells, Cell Line, Tumor (PMID 25058043)
- Zearalenone affects cell cycle, in Leydig Cells, Cells, Cultured (PMID 27473017)
- Zearalenone results in increased cell death, in Leydig Cells, Cell Line, Tumor (PMID 25058043)
- Plant Extracts inhibits the reaction [Zearalenone results in increased cell population proliferation], in Erythrocytes (PMID 17385802)
- Zearalenone results in decreased cell population proliferation, in Leydig Cells, Cell Line, Tumor (PMID 25058043)
- Zearalenone results in increased cell population proliferation, in Erythrocytes (PMID 17385802)
- 1,2-bis(2-aminophenoxy)ethane N,N,N',N'-tetraacetic acid acetoxymethyl ester inhibits the reaction [Zearalenone affects cellular calcium ion homeostasis], in Sertoli Cells, Cell Line, Intracellular Space (PMID 31982503)
- 2-aminoethyl diphenylborinate inhibits the reaction [Zearalenone affects cellular calcium ion homeostasis], in Sertoli Cells, Cell Line, Intracellular Space (PMID 31982503)
- Zearalenone affects cellular calcium ion homeostasis, in Sertoli Cells, Cell Line, Intracellular Space (PMID 31982503)
- Zearalenone results in decreased cellular respiration, in Liver, Mitochondria (PMID 34537261)
- crocin inhibits the reaction [[Zearalenone affects cholesterol metabolic process] which results in increased abundance of Cholesterol], in Heart (PMID 26231423)
- Zearalenone affects cholesterol metabolic process, in Heart (PMID 26231423)
- [Zearalenone affects cholesterol metabolic process] which results in increased abundance of Cholesterol, in Heart (PMID 26231423)
- Plant Extracts inhibits the reaction [Zearalenone results in decreased creatinine metabolic process], in Blood (PMID 17385802)
- Zearalenone affects creatinine metabolic process, in Blood (PMID 17385802)
- [Zearalenone results in increased negative regulation of meiotic cell cycle] which results in decreased diplotene, in Embryo, Mammalian, Ovary (PMID 28552778)
- Zearalenone results in decreased DNA methylation on cytosine, in Testis (PMID 31419471)
- Zearalenone affects endoplasmic reticulum organization, in Oocytes, Endoplasmic Reticulum (PMID 35504548)
- [Zearalenone results in decreased meiotic cell cycle process involved in oocyte maturation] which affects endoplasmic reticulum organization, in Oocytes, Endoplasmic Reticulum (PMID 35504548)
- Zearalenone results in decreased female gonad development, in Ovary (PMID 30138655)
- Zearalenone results in decreased gap junction channel activity, in Leydig Cells, Cells, Cultured, Gap Junctions (PMID 27473017)
- Lycopene inhibits the reaction [Zearalenone affects glutathione biosynthetic process], in Testis (PMID 25682699)
- Plant Extracts inhibits the reaction [Zearalenone results in decreased glutathione biosynthetic process], in Liver (PMID 17385802)
- Plant Extracts inhibits the reaction [Zearalenone results in decreased glutathione biosynthetic process], in Kidney (PMID 17385802)
- Zearalenone affects glutathione biosynthetic process, in Testis (PMID 25682699)
- Zearalenone results in decreased glutathione biosynthetic process, in Liver (PMID 17385802)
- Zearalenone results in decreased glutathione biosynthetic process, in Kidney (PMID 17385802)
- Lycopene inhibits the reaction [Zearalenone results in decreased glutathione peroxidase activity], in Testis (PMID 25682699)
- Zearalenone results in decreased glutathione peroxidase activity, in Testis (PMID 25682699)
- Lycopene inhibits the reaction [Zearalenone results in decreased glutathione transferase activity], in Testis (PMID 25682699)
- Zearalenone results in decreased glutathione transferase activity, in Testis (PMID 25682699)
- Zearalenone affects glycerophospholipid metabolic process, in Liver (PMID 34537261)
- [Zearalenone affects glycerophospholipid metabolic process] which results in increased abundance of Lysophosphatidylcholines, in Liver (PMID 34537261)
- [Zearalenone affects glycerophospholipid metabolic process] which results in increased abundance of Phosphatidylcholines, in Liver (PMID 34537261)
- Zearalenone affects Golgi organization, in Oocytes, Golgi Apparatus (PMID 35504548)
- [Zearalenone results in decreased meiotic cell cycle process involved in oocyte maturation] which affects Golgi organization, in Oocytes, Golgi Apparatus (PMID 35504548)
- Plant Extracts inhibits the reaction [Zearalenone results in increased hemoglobin biosynthetic process], in Blood (PMID 17385802)
- Zearalenone results in increased hemoglobin biosynthetic process, in Blood (PMID 17385802)
- Zearalenone results in increased histone H3-K27 trimethylation, in Spermatogonia (PMID 31419471)
- Zearalenone results in increased hypermethylation of CpG island, in Ovary (PMID 28089945)
- [Zearalenone results in increased hypermethylation of CpG island] which results in increased methylation of LHX8 3' UTR, in Ovary (PMID 28089945)
- Nicotinamide Mononucleotide inhibits the reaction [Zearalenone results in increased inflammatory response], in Uterus (PMID 38159578)
- Zearalenone results in increased inflammatory response, in Uterus (PMID 38159578)
- Zearalenone results in decreased initiation of primordial ovarian follicle growth, in Ovarian Follicle (PMID 28089945)
- Rutin inhibits the reaction [[Zearalenone affects lactate metabolic process] which results in increased abundance of Lactic Acid], in Serum (PMID 39053873)
- Zearalenone affects lactate metabolic process, in Serum (PMID 39053873)
- [Zearalenone affects lactate metabolic process] which results in increased abundance of Lactic Acid, in Serum (PMID 39053873)
- 6-chloro-2,3,4,9-tetrahydro-1H-carbazole-1-carboxamide inhibits the reaction [corynoline inhibits the reaction [Zearalenone results in increased L-aspartate:2-oxoglutarate aminotransferase activity]], in Serum (PMID 36161741)
- corynoline inhibits the reaction [Zearalenone results in increased L-aspartate:2-oxoglutarate aminotransferase activity], in Serum (PMID 36161741)
- Rutin inhibits the reaction [Zearalenone results in increased L-aspartate:2-oxoglutarate aminotransferase activity], in Serum (PMID 39053873)
- Rutin inhibits the reaction [Zearalenone results in increased L-aspartate:2-oxoglutarate aminotransferase activity], in Liver (PMID 39053873)
- Zearalenone results in increased L-aspartate:2-oxoglutarate aminotransferase activity, in Serum (PMID 36161741, 39053873)
- Zearalenone results in increased L-aspartate:2-oxoglutarate aminotransferase activity, in Liver (PMID 39053873)
- Rutin inhibits the reaction [Zearalenone results in increased leukocyte migration involved in inflammatory response], in Liver (PMID 39053873)
- Zearalenone results in increased leukocyte migration involved in inflammatory response, in Liver (PMID 39053873)
- Plant Extracts inhibits the reaction [Zearalenone results in increased leukocyte proliferation], in Blood (PMID 17385802)
- Zearalenone results in increased leukocyte proliferation, in Blood (PMID 17385802)
- Plant Extracts inhibits the reaction [Zearalenone results in increased lipid catabolic process], in Liver (PMID 17385802)
- Plant Extracts inhibits the reaction [Zearalenone results in increased lipid catabolic process], in Kidney (PMID 17385802)
- Zearalenone results in increased lipid catabolic process, in Liver (PMID 17385802)
- Zearalenone results in increased lipid catabolic process, in Kidney (PMID 17385802)
- Rutin inhibits the reaction [Zearalenone results in increased lipid droplet formation], in Liver (PMID 39053873)
- Zearalenone results in increased lipid droplet formation, in Liver (PMID 39053873)
- Nicotinamide Mononucleotide inhibits the reaction [[Zearalenone affects lipid metabolic process] which results in increased abundance of Diglycerides], in Uterus (PMID 38159578)
- Nicotinamide Mononucleotide inhibits the reaction [[Zearalenone affects lipid metabolic process] which results in increased abundance of Phosphatidylglycerols], in Uterus (PMID 38159578)
- Zearalenone affects lipid metabolic process, in Uterus (PMID 38159578)
- [Zearalenone affects lipid metabolic process] which results in increased abundance of Diglycerides, in Uterus (PMID 38159578)
- [Zearalenone affects lipid metabolic process] which results in increased abundance of Phosphatidylglycerols, in Uterus (PMID 38159578)
- 6-chloro-2,3,4,9-tetrahydro-1H-carbazole-1-carboxamide inhibits the reaction [corynoline inhibits the reaction [[Zearalenone results in increased lipid oxidation] which results in increased abundance of Malondialdehyde]], in Serum (PMID 36161741)
- corynoline inhibits the reaction [[Zearalenone results in increased lipid oxidation] which results in increased abundance of Malondialdehyde], in Serum (PMID 36161741)
- crocin inhibits the reaction [[Zearalenone affects lipid oxidation] which results in increased abundance of Malondialdehyde], in Heart (PMID 26231423)
- Zearalenone affects lipid oxidation, in Heart (PMID 26231423)
- [Zearalenone affects lipid oxidation] which results in increased abundance of Malondialdehyde, in Heart (PMID 26231423)
- Zearalenone results in increased lipid oxidation, in Serum (PMID 36161741)
- [Zearalenone results in increased lipid oxidation] which results in increased abundance of Malondialdehyde, in Serum (PMID 36161741)
- [Rutin co-treated with Zearalenone] affects lipopolysaccharide metabolic process, in Cecum (PMID 39053873)
- [[Rutin co-treated with Zearalenone] affects lipopolysaccharide metabolic process] which results in increased abundance of Lipopolysaccharides, in Cecum (PMID 39053873)
- Rutin inhibits the reaction [[Zearalenone affects lipopolysaccharide metabolic process] which results in increased abundance of Lipopolysaccharides], in Serum (PMID 39053873)
- Rutin inhibits the reaction [[Zearalenone affects lipopolysaccharide metabolic process] which results in increased abundance of Lipopolysaccharides], in Liver (PMID 39053873)
- Zearalenone affects lipopolysaccharide metabolic process, in Cecum (PMID 39053873)
- Zearalenone affects lipopolysaccharide metabolic process, in Serum (PMID 39053873)
- Zearalenone affects lipopolysaccharide metabolic process, in Liver (PMID 39053873)
- [Zearalenone affects lipopolysaccharide metabolic process] which results in increased abundance of Lipopolysaccharides, in Cecum (PMID 39053873)
- [Zearalenone affects lipopolysaccharide metabolic process] which results in increased abundance of Lipopolysaccharides, in Serum (PMID 39053873)
- [Zearalenone affects lipopolysaccharide metabolic process] which results in increased abundance of Lipopolysaccharides, in Liver (PMID 39053873)
- PD 0166285 inhibits the reaction [[Zearalenone affects meiotic cell cycle] which results in increased meiotic G2 phase], in Oocytes (PMID 35504548)
- Zearalenone affects meiotic cell cycle, in Oocytes (PMID 35504548)
- [Zearalenone affects meiotic cell cycle] which results in increased meiotic G2 phase, in Oocytes (PMID 35504548)
- Zearalenone results in decreased meiotic cell cycle, in Testis (PMID 31419471)
- [Zearalenone results in decreased meiotic cell cycle] which results in decreased expression of SYCP3 protein, in Testis (PMID 31419471)
- PD 0166285 inhibits the reaction [Zearalenone results in decreased meiotic cell cycle process involved in oocyte maturation], in Oocytes (PMID 35504548)
- Zearalenone results in decreased meiotic cell cycle process involved in oocyte maturation, in Oocytes (PMID 35504548)
- Zearalenone affects metabolic process, in Liver (PMID 34537261)
- [Zearalenone affects metabolic process] which results in decreased abundance of 4-tert-butylphenyl salicylate, in Liver (PMID 34537261)
- [Zearalenone affects metabolic process] which results in decreased abundance of alanylproline, in Liver (PMID 34537261)
- [Zearalenone affects metabolic process] which results in increased abundance of 3,7,12-trihydroxycholestan-26-oic acid, in Liver (PMID 34537261)
- [Zearalenone affects metabolic process] which results in increased abundance of 3-methoxy-4-hydroxyphenylglycol sulfate, in Liver (PMID 34537261)
- [Zearalenone affects metabolic process] which results in increased abundance of armillaric acid, in Liver (PMID 34537261)
- [Zearalenone affects metabolic process] which results in increased abundance of diferuloylputrescine, in Liver (PMID 34537261)
- [Zearalenone affects metabolic process] which results in increased abundance of Felodipine, in Liver (PMID 34537261)
- [Zearalenone affects metabolic process] which results in increased abundance of herical, in Liver (PMID 34537261)
- [Zearalenone affects metabolic process] which results in increased abundance of lysophosphatidylethanolamine analog, in Liver (PMID 34537261)
- [Zearalenone affects metabolic process] which results in increased abundance of melleolide K, in Liver (PMID 34537261)
- Zearalenone affects mitochondrion localization, in Oocytes, Mitochondria (PMID 35504548)
- Zearalenone results in decreased NADH dehydrogenase (ubiquinone) activity, in Liver, Mitochondria (PMID 34537261)
- Nicotinamide Mononucleotide inhibits the reaction [[Zearalenone affects NAD metabolic process] which results in decreased abundance of NAD], in Uterus (PMID 38159578)
- Zearalenone affects NAD metabolic process, in Uterus (PMID 38159578)
- [Zearalenone affects NAD metabolic process] which results in decreased abundance of NAD, in Uterus (PMID 38159578)
- Zearalenone results in increased negative regulation of apoptotic process, in Leydig Cells, Cells, Cultured (PMID 27473017)
- Zearalenone results in increased negative regulation of cell adhesion, in Leydig Cells, Cell Line (PMID 36288102)
- Zearalenone results in increased negative regulation of cell adhesion, in Sertoli Cells, Cell Line (PMID 36288102)
- Zearalenone results in increased negative regulation of cell population proliferation, in Granulosa Cells, Cells, Cultured (PMID 30394307)
- Zearalenone results in increased negative regulation of cell population proliferation, in Leydig Cells, Cell Line (PMID 30717214)
- Zearalenone results in increased negative regulation of cell population proliferation, in Sertoli Cells, Cell Line (PMID 35650142)
- Zearalenone results in decreased negative regulation of G2/M transition of mitotic cell cycle, in Epithelium (PMID 34716709)
- Zearalenone results in increased negative regulation of meiotic cell cycle, in Embryo, Mammalian, Ovary (PMID 28552778)
- Zearalenone results in increased negative regulation of mitochondrial membrane potential, in Sertoli Cells, Cell Line (PMID 35650142)
- Zearalenone results in increased negative regulation of mitotic cell cycle, in Endometrium, Stem Cells, Cells, Cultured (PMID 27862621)
- Zearalenone results in increased negative regulation of mitotic cell cycle, in Ovary, Granulosa Cells, Cells, Cultured (PMID 30138655)
- Zearalenone results in decreased ovarian follicle endowment, in Embryo, Mammalian, Ovary (PMID 28552778)
- Chloroquine promotes the reaction [Zearalenone results in increased positive regulation of apoptotic process], in Granulosa Cells, Cells, Cultured (PMID 30394307)
- HERPUD1 protein promotes the reaction [Zearalenone results in increased positive regulation of apoptotic process], in Granulosa Cells, Cells, Cultured (PMID 30394307)
- Zearalenone results in increased positive regulation of apoptotic process, in Ovary, Oocytes (PMID 28089945)
- Zearalenone results in increased positive regulation of apoptotic process, in Granulosa Cells, Cells, Cultured (PMID 29758222, 30394307)
- Zearalenone results in increased positive regulation of apoptotic process, in Sertoli Cells, Cell Line (PMID 35650142)
- 4-phenylbutylamine promotes the reaction [Zearalenone results in increased positive regulation of autophagy], in Granulosa Cells, Cells, Cultured (PMID 30394307)
- Chloroquine promotes the reaction [Zearalenone results in increased positive regulation of autophagy], in Granulosa Cells, Cells, Cultured (PMID 30394307)
- HERPUD1 protein inhibits the reaction [Zearalenone results in increased positive regulation of autophagy], in Granulosa Cells, Cells, Cultured (PMID 30394307)
- Zearalenone results in increased positive regulation of autophagy, in Granulosa Cells, Cells, Cultured (PMID 30394307)
- Zearalenone results in decreased positive regulation of cell population proliferation, in Epithelium (PMID 34716709)
- Zearalenone results in increased positive regulation of cell population proliferation, in Leydig Cells, Cells, Cultured (PMID 27473017)
- Zearalenone results in increased positive regulation of cytolysis, in Sertoli Cells, Cell Line (PMID 35650142)
- Zearalenone results in increased positive regulation of necrotic cell death, in Epithelium (PMID 34716709)
- Zearalenone results in increased positive regulation of reactive oxygen species biosynthetic process, in Sertoli Cells, Cell Line (PMID 35650142)
- Zearalenone results in increased positive regulation of reactive oxygen species biosynthetic process, in Epithelium (PMID 34716709)
- 4-phenylbutylamine promotes the reaction [Zearalenone results in increased positive regulation of response to endoplasmic reticulum stress], in Granulosa Cells, Cells, Cultured (PMID 30394307)
- Zearalenone results in increased positive regulation of response to endoplasmic reticulum stress, in Granulosa Cells, Cells, Cultured (PMID 30394307)
- 2-aminoethyl diphenylborinate inhibits the reaction [Zearalenone results in increased protein lipidation], in Sertoli Cells, Cell Line (PMID 31982503)
- acadesine promotes the reaction [Zearalenone results in increased protein lipidation], in Sertoli Cells, Cell Line (PMID 31982503)
- Acetylcysteine inhibits the reaction [Zearalenone results in increased protein lipidation], in Sertoli Cells, Cell Line (PMID 31982503)
- dorsomorphin inhibits the reaction [Zearalenone results in increased protein lipidation], in Sertoli Cells, Cell Line (PMID 31982503)
- Zearalenone results in increased protein lipidation, in Sertoli Cells, Cell Line (PMID 31982503)
- 4-phenylbutylamine promotes the reaction [Zearalenone results in increased protein lipidation involved in autophagosome assembly], in Granulosa Cells, Cells, Cultured (PMID 30394307)
- Chloroquine promotes the reaction [Zearalenone results in increased protein lipidation involved in autophagosome assembly], in Granulosa Cells, Cells, Cultured (PMID 30394307)
- HERPUD1 protein inhibits the reaction [Zearalenone results in increased protein lipidation involved in autophagosome assembly], in Granulosa Cells, Cells, Cultured (PMID 30394307)
- Zearalenone promotes the reaction [Chloroquine results in increased protein lipidation involved in autophagosome assembly], in Granulosa Cells, Cells, Cultured (PMID 30394307)
- Zearalenone results in increased protein lipidation involved in autophagosome assembly, in Granulosa Cells, Cells, Cultured (PMID 30394307)
- crocin inhibits the reaction [Zearalenone results in increased protein oxidation], in Heart (PMID 26231423)
- Zearalenone results in increased protein oxidation, in Heart (PMID 26231423)
- [sesamin co-treated with Vitamin E] inhibits the reaction [Zearalenone results in increased reactive oxygen species biosynthetic process], in Leydig Cells, Cell Line, Tumor (PMID 26783879)
- sesamin inhibits the reaction [Zearalenone results in increased reactive oxygen species biosynthetic process], in Leydig Cells, Cell Line, Tumor (PMID 26783879)
- Vitamin E inhibits the reaction [Zearalenone results in increased reactive oxygen species biosynthetic process], in Leydig Cells, Cell Line, Tumor (PMID 26783879)
- Zearalenone results in increased reactive oxygen species biosynthetic process, in Leydig Cells, Cell Line, Tumor (PMID 26783879)
- Nicotinamide Mononucleotide inhibits the reaction [[Zearalenone affects reactive oxygen species metabolic process] which results in increased abundance of Reactive Oxygen Species], in Plasma (PMID 38159578)
- Zearalenone affects reactive oxygen species metabolic process, in Plasma (PMID 38159578)
- [Zearalenone affects reactive oxygen species metabolic process] which results in increased abundance of Reactive Oxygen Species, in Plasma (PMID 38159578)
- Zearalenone results in increased reactive oxygen species metabolic process, in Leydig Cells, Cell Line, Tumor (PMID 25058043)
- Zearalenone affects regulation of mitochondrial depolarization, in Epithelium (PMID 34716709)
- Zearalenone affects regulation of mitochondrial membrane potential, in Leydig Cells, Cells, Cultured (PMID 24512812)
- Zearalenone affects regulation of mitochondrial membrane potential, in Leydig Cells, Cell Line, Tumor (PMID 25058043)
- Zearalenone results in decreased response to toxic substance, in Colon (PMID 30270565)
- [Zearalenone results in decreased response to toxic substance] which results in decreased susceptibility to Dextran Sulfate, in Colon (PMID 30270565)
- Zearalenone results in decreased spermatogenesis, in Testis (PMID 31419471)
- Zearalenone results in decreased sperm motility, in Epididymis (PMID 31419471)
- Zearalenone results in decreased succinate dehydrogenase (ubiquinone) activity, in Liver, Mitochondria (PMID 34537261)
- crocin inhibits the reaction [Zearalenone results in increased superoxide dismutase activity], in Heart (PMID 26231423)
- Plant Extracts inhibits the reaction [Zearalenone results in decreased superoxide dismutase activity], in Liver (PMID 17385802)
- Plant Extracts inhibits the reaction [Zearalenone results in decreased superoxide dismutase activity], in Kidney (PMID 17385802)
- Zearalenone results in decreased superoxide dismutase activity, in Liver (PMID 17385802)
- Zearalenone results in decreased superoxide dismutase activity, in Kidney (PMID 17385802)
- Zearalenone results in increased superoxide dismutase activity, in Heart (PMID 26231423)
- Zearalenone inhibits the reaction [CGA protein results in increased testosterone biosynthetic process], in Leydig Cells, Cells, Cultured (PMID 24512812)
- Zearalenone inhibits the reaction [Cyclic AMP results in increased testosterone biosynthetic process], in Leydig Cells, Cells, Cultured (PMID 24512812)
- Plant Extracts inhibits the reaction [Zearalenone results in decreased triglyceride biosynthetic process], in Blood (PMID 17385802)
- Zearalenone results in decreased triglyceride biosynthetic process, in Blood (PMID 17385802)
- crocin inhibits the reaction [[Zearalenone affects triglyceride metabolic process] which results in increased abundance of Triglycerides], in Heart (PMID 26231423)
- Zearalenone affects triglyceride metabolic process, in Heart (PMID 26231423)
- [Zearalenone affects triglyceride metabolic process] which results in increased abundance of Triglycerides, in Heart (PMID 26231423)
- Rutin inhibits the reaction [Zearalenone results in increased vacuole organization], in Liver, Cytoplasm (PMID 39053873)
- Zearalenone results in increased vacuole organization, in Liver, Cytoplasm (PMID 39053873)
